Organism: Homo sapiens

Complexes listed under this subunit:
- [this subunit] x2 [PDB; PDB:5nb2]
- HT_DM_Cluster278: COL1A1, COL4A1, [this subunit], COL4A5, COL4A4, COL4A3, COL7A1, COL4A6, COL24A1, COL22A1 [Compleat; PMID 22036573]
- Collagen type IV trimer variant 1: COL4A1 x4, [this subunit] x2 [ComplexPortal, PDB; PMID 17876790, 14755292, 1916105; PDB:5nax, PDB:1li1]

Subunit: COL4A2